endoglin
KEGG ortholog K06526
Symbol: ENG, CD105

## Diseases
  Hereditary hemorrhagic telangiectasia (H00533)

## Functional classification
  KEGG Orthology (KO) > Brite Hierarchies > Protein families: signaling and cellular processes > CD molecules
  CD molecules > Proteins

## Genes in model organisms
  Homo sapiens (human): ENG
  Mus musculus (house mouse): Eng
  Rattus norvegicus (rat): Eng

## References
  Bellon T et al. Identification and expression of two forms of the human transforming growth factor-beta-binding protein endoglin with distinct cytoplasmic regions. Eur J Immunol 23:2340-5 (1993) PMID:8370410
  Nolan-Stevaux O et al. Endoglin requirement for BMP9 signaling in endothelial cells reveals new mechanism of action for selective anti-endoglin antibodies. PLoS One 7:e50920 (2012) doi:10.1371/journal.pone.0050920
